Deposition of Ionizing Energy
Key event 1550, AOP-Wiki

Level of organisation: Molecular
Downstream events: Increase, Oxidative Stress; Increase, Oocyte apoptosis; Increase, DNA damage; Altered, Meiotic chromosome dynamics; Decreased spermatogenesis; decreased, Fertility; Decrease of egg production and cummulative fecundity; Decreased, Population size; Increase, Reactive oxygen species

Part of:
- Deposition of ionizing energy leads to population decline via impaired meiosis (AOP 396, as molecular initiating event)